SOX2 (SRY-box transcription factor 2) (part 1 of 2)
Homo sapiens, CollecTRI2

Regulator class: DNA-binding transcription factor
Content: signed links from curated resources and from text mining of abstracts (ExTRI2); counts in brackets are statements of an increase or a decrease

Activated targets (266):
- BECN1: ExTRI2; PMID 33953166
- NRSN2: ExTRI2 (2 up, 0 down); PMID 35715622
- CDKN2B-AS1: ExTRI2 (2 up, 0 down); PMID 29463902
- GADD45B: ExTRI2, Pavlidis2021; PMID 25825708
- HES1: ExTRI2 (2 up, 0 down); PMID 20211102, 26451648
- DLX5: ExTRI2; PMID 33593819, 34370013
- AGR2: ExTRI2, TFactS, NTNU Curated (3 up, 0 down); PMID 20011520
- ABCC6: ExTRI2, TRRUST, SIGNOR, NTNU Curated, DoRothEA_A (6 up, 0 down); PMID 21531766
- PTEN: ExTRI2 (2 up, 3 down); PMID 32703490, 25543086, 36778127, 30811870, 32094299
- ADAM10: ExTRI2, GOA (2 up, 0 down); PMID 29253717, 26592717
- DEK: ExTRI2 (6 up, 0 down); PMID 35821094, 36775351
- ERBB3: ExTRI2; PMID 26116536
- MMP2: ExTRI2 (7 up, 0 down); PMID 36293387, 24700142, 25827096
- RAX: ExTRI2; PMID 19397404
- OPRM1: ExTRI2; PMID 17478053
- CD34: ExTRI2; PMID 28717251
- FN1: ExTRI2 (4 up, 1 down); PMID 31922212, 35475578, 26040981, 23895273, 24833089, 32029747
- SBSN: ExTRI2 (4 up, 0 down); PMID 32055838
- IGF2: ExTRI2; PMID 32427884, 24324735, 23115243, 24916376
- MYC: ExTRI2 (6 up, 3 down); PMID 35454854, 25151964, 31447265, 34593608, 22015605, 26744520, 32703490, 22615765 and 3 more
- BTC: ExTRI2; PMID 28139851
- BMP2: ExTRI2; PMID 29506416
- PIK3CA (phosphatidylinositol-4,5-bisphosphate 3-kinase catalytic subunit alpha): ExTRI2 (2 up, 0 down); PMID 30403311, 30108202
- RAC1: ExTRI2 (2 up, 0 down); PMID 31462898
- KDM1A: ExTRI2; PMID 24139802
- RBPJ: ExTRI2, Pavlidis2021 (3 up, 0 down); PMID 21532573, 16631155
- MIR302A: ExTRI2, Pavlidis2021 (6 up, 0 down); PMID 18710938, 22847005
- LINC01561: ExTRI2 (3 up, 0 down); PMID 32003010
- FOSL2: ExTRI2; PMID 36932385
- JARID2: ExTRI2 (2 up, 0 down); PMID 34246759, 31555818
- PER2: ExTRI2; PMID 30893593, 34842772
- LINC00941: ExTRI2; PMID 36717549
- YTHDF1 (YTH N6-methyladenosine RNA binding protein F1): ExTRI2; PMID 36523307
- GFAP: ExTRI2, Pavlidis2021 (3 up, 0 down); PMID 22194602, 20824710, 29178409
- GSK3B: ExTRI2 (2 up, 0 down); PMID 37349645, 21930787, 33717266, 35401100
- IGF2R: ExTRI2; PMID 25437870
- ALK: ExTRI2; PMID 34214505
- CAPN6: ExTRI2; PMID 30185659
- SEMA6A (semaphorin 6A): ExTRI2, TRRUST; PMID 17671748
- ADAM8: ExTRI2; PMID 37370863
- VDAC3: ExTRI2; PMID 29854282
- SIX3: ExTRI2, Pavlidis2021 (4 up, 0 down); PMID 23792023, 27019633
- HLF: ExTRI2; PMID 31118247
- INSM1: ExTRI2; PMID 32801334
- PROX1: ExTRI2; PMID 19011097, 30135192
- RPS6KB1 (ribosomal protein S6 kinase B1): ExTRI2; PMID 23974095
- ALDH1A3: ExTRI2; PMID 30622340
- GLI1: ExTRI2 (3 up, 0 down); PMID 33958721, 29546459, 36329576
- MEIS1: ExTRI2; PMID 30914971
- NEUROG1: ExTRI2 (3 up, 0 down); PMID 28642583, 21653840
- ST6GAL1: ExTRI2 (3 up, 0 down); PMID 31610800
- G6PC3: ExTRI2; PMID 38034009
- PRKCQ: ExTRI2 (2 up, 0 down); PMID 28931573
- WWTR1: ExTRI2; PMID 34890603
- BIRC5: ExTRI2, NTNU Curated, Pavlidis2021 (7 up, 1 down); PMID 23301561, 23445224, 22469032
- ABCC3: ExTRI2, TRRUST, SIGNOR, NTNU Curated (6 up, 0 down); PMID 21531766, 31863486
- SLC7A11: ExTRI2 (5 up, 0 down); PMID 34385181, 36153434, 10554288
- ZNF148: ExTRI2; PMID 23553930
- LUCAT1 (lung cancer associated transcript 1): ExTRI2; PMID 35711895
- TULP3: Pavlidis2021 (2 up, 0 down); PMID 21532573
- SHH: ExTRI2, NTNU Curated, Pavlidis2021 (10 up, 0 down); PMID 19734891, 26607632, 23674600, 22421044, 23445224, 23444355, 31590919
- TP53 (tumor protein p53): ExTRI2 (3 up, 1 down); PMID 25761220, 30809284, 23451179, 23260487
- PAX7: ExTRI2; PMID 27226320
- PTN: ExTRI2; PMID 23686309
- MIR106B (microRNA 106b): ExTRI2; PMID 30927330
- YAP1: ExTRI2 (7 up, 1 down); PMID 28905448, 34890603, 23791527, 31560173, 32236725, 34201496, 29743593, 35737114 and 1 more
- SIX6: ExTRI2 (2 up, 0 down); PMID 27226320, 35008655, 22561201
- STAT3: ExTRI2 (4 up, 0 down); PMID 34521353, 33972779, 29905375, 26370982
- LIN28A (lin-28 RNA binding posttranscriptional regulator A): ExTRI2, NTNU Curated (4 up, 0 down); PMID 23884650, 20300647, 26460550, 22308265
- SOX2: TFactS, NTNU Curated, Pavlidis2021 (4 up, 3 down); PMID 12136102, 24116102, 21987575, 17324942, 15988017
- NR0B1: ExTRI2, Pavlidis2021 (2 up, 0 down); PMID 23169531, 30417748
- NES (nestin): ExTRI2, TFactS, GEREDB, NTNU Curated (3 up, 1 down); PMID 20100814, 19147497, 17287405, 18447642
- CDH5 (cadherin 5): ExTRI2; PMID 32144236
- DSPP: ExTRI2; PMID 29039570
- IL1B: ExTRI2; PMID 33270361
- CD24: ExTRI2 (5 up, 0 down); PMID 37254618, 34293822, 29905375
- PPARG: ExTRI2; PMID 23791527
- TRIP6 (thyroid hormone receptor interactor 6): ExTRI2; PMID 25044744
- PRL: ExTRI2; PMID 22970885
- SLC37A4: ExTRI2; PMID 38034009
- NODAL: ExTRI2 (2 up, 0 down); PMID 20300647, 15302604, 26427715
- EGFR: ExTRI2, SIGNOR, NTNU Curated, Pavlidis2021 (17 up, 1 down); PMID 19882665, 33952719, 30510261, 30190462, 23940081, 33895495, 30772301, 37124491 and 1 more
- WNT2: ExTRI2; PMID 22615765
- CCNB1: ExTRI2; PMID 25321191
- NR3C1: ExTRI2; PMID 37169162, 36309135
- SLC18A2: ExTRI2; PMID 31082736
- CDKN2D: ExTRI2; PMID 23260487
- LHX3: ExTRI2, TRRUST, NTNU Curated (3 up, 0 down); PMID 18407919
- RGCC: ExTRI2 (2 up, 0 down); PMID 28931573
- FGFR1: ExTRI2; PMID 25010701
- FOXA2: ExTRI2; PMID 22911885
- ABCG2: ExTRI2 (4 up, 0 down); PMID 23301671, 28259905, 28835684, 25321191
- STIM1: ExTRI2; PMID 29110214
- ALDH1A1: ExTRI2 (4 up, 1 down); PMID 28737489, 26242870, 24489842, 26669863, 27634934, 33163285
- ZMIZ1: ExTRI2; PMID 34508303
- AMBN: ExTRI2 (2 up, 0 down); PMID 24345734, 33028367
- ENTPD1: ExTRI2; PMID 35159053
- BCL2L2: ExTRI2; PMID 31272074
- ABCB1: ExTRI2; PMID 29383798
- H19: ExTRI2 (2 up, 0 down); PMID 30014520, 34934057, 24916376
- EFNA5: ExTRI2; PMID 31082736
- EGR1 (early growth response 1): ExTRI2; PMID 21629823
- KLF5: ExTRI2; PMID 23169531
- ALB: ExTRI2; PMID 25815812
- DKK1: ExTRI2, TRRUST, NTNU Curated (2 up, 0 down); PMID 22015605, 25127284, 33172123, 20211162
- AHNAK: ExTRI2; PMID 35321017
- ACE: ExTRI2; PMID 31321175
- CCND1: ExTRI2, TRRUST, NTNU Curated, Pavlidis2021, DoRothEA_A (12 up, 11 down); PMID 18456656, 25482558, 26569340, 25341340, 28151013, 26681767, 31281582, 18710938 and 11 more
- MEF2C: ExTRI2; PMID 30548289
- ASXL1: ExTRI2, TRRUST, NTNU Curated (5 up, 0 down); PMID 22542624, 30545639
- DNMT3A: ExTRI2; PMID 25437870
- HEY1: ExTRI2; PMID 33491747
- PECAM1: ExTRI2 (2 up, 0 down); PMID 23169531, 32144236
- ATG10 (autophagy related 10): ExTRI2; PMID 23451179
- TNNI3: ExTRI2; PMID 30548289
- KLF4: ExTRI2 (3 up, 1 down); PMID 30733645, 23169531, 30713093, 31288577
- DHODH: ExTRI2 (2 up, 0 down); PMID 33510132
- ENO1: ExTRI2 (2 up, 0 down); PMID 25413056
- ABCC1: ExTRI2 (5 up, 0 down); PMID 31883360, 28646020
- DNMT1: ExTRI2; PMID 31296961
- UPF1: ExTRI2; PMID 36869031
- CASP9: ExTRI2; PMID 35229007
- ST3GAL1: ExTRI2; PMID 33203881
- TLR4: ExTRI2; PMID 26208884
- PLXNA2: ExTRI2 (2 up, 0 down); PMID 17515932, 23269686
- FABP7: ExTRI2, Pavlidis2021 (2 up, 0 down); PMID 22194602, 21766338
- SEMA4D: ExTRI2; PMID 32812642
- ALPP: ExTRI2; PMID 28234623
- CXCL5: ExTRI2; PMID 30332632
- GLDC: ExTRI2; PMID 31562192
- VEGFA: ExTRI2 (2 up, 0 down); PMID 25416826, 30825266, 30562051
- SLC2A1: ExTRI2 (2 up, 0 down); PMID 31412252, 31152430
- CD59: ExTRI2; PMID 28017655
- PTGDR: ExTRI2 (2 up, 0 down); PMID 35715622
- CASP1: ExTRI2; PMID 33270361
- ZFP42: ExTRI2, NTNU Curated (3 up, 0 down); PMID 16714766, 30838422, 20123703
- BMI1 (BMI1 proto-oncogene, polycomb ring finger): ExTRI2 (3 up, 0 down); PMID 32236725, 24489842, 21930787, 26096706
- ZBTB16: ExTRI2; PMID 30914194
- SCGB1A1: ExTRI2, TFactS (3 up, 0 down); PMID 20011520, 20855650
- ABCC2: ExTRI2; PMID 33953166
- USP7: ExTRI2; PMID 34740372
- TGFB1: ExTRI2; PMID 33270361
- CCND3: ExTRI2; PMID 23917223
- NTRK3: ExTRI2, TRRUST, NTNU Curated, DoRothEA_A (6 up, 0 down); PMID 22265740
- SOX1: ExTRI2; PMID 31242772, 21211035
- AMELX: ExTRI2; PMID 33028367
- SNAI2: ExTRI2 (8 up, 1 down); PMID 30206982, 26370982, 23917223, 23430442, 31316613, 28504716
- CRH: ExTRI2; PMID 24053666
- MIR193A: ExTRI2; PMID 32316697
- TERT (telomerase reverse transcriptase): ExTRI2; PMID 22308265
- FUT4: ExTRI2; PMID 34976166
- VRK1: ExTRI2 (3 up, 0 down); PMID 27334688
- PAX6: ExTRI2, TRRUST, GEREDB, NTNU Curated, Pavlidis2021 (9 up, 1 down); PMID 20739473, 18719084, 17140559, 31242772, 21205789
- SOX6: ExTRI2; PMID 24501124
- HESX1: ExTRI2; PMID 24804704
- VIM: ExTRI2, TRRUST (6 up, 4 down); PMID 20739473, 26040981, 22912670, 31316613, 32816907, 24489842, 36186174, 36566021 and 1 more
- FASLG: ExTRI2; PMID 32199613
- GLI3: ExTRI2, Pavlidis2021, DoRothEA_A (3 up, 0 down); PMID 21532573, 33622105
- MDM2: ExTRI2; PMID 25761220
- OPA1: ExTRI2; PMID 30403311
- KLHDC8A: ExTRI2; PMID 36394953
- GLI2: Pavlidis2021, DoRothEA_A (3 up, 0 down); PMID 21532573
- OLIG2: ExTRI2; PMID 28122245, 36627412
- FOXP1: ExTRI2; PMID 21930787
- SOD1 (superoxide dismutase 1): ExTRI2; PMID 29933066
- FOXD3: ExTRI2 (2 up, 0 down); PMID 27579714
- NR2E1: ExTRI2, SIGNOR, NTNU Curated, Pavlidis2021 (5 up, 0 down); PMID 22194602, 29161339
- NEUROG2: ExTRI2, Pavlidis2021; PMID 25825708
- CD44 (CD44 molecule (IN blood group)): ExTRI2 (2 up, 1 down); PMID 33445526, 31417271, 24952030
- BDNF: ExTRI2, Pavlidis2021; PMID 25825708
- NLRP3: ExTRI2 (2 up, 0 down); PMID 33270361
- ATOH1: ExTRI2, NTNU Curated, Pavlidis2021 (14 up, 1 down); PMID 22292066, 22340499, 25468937, 23154195, 23673358, 31527246, 26988140, 27203669 and 1 more
- ZIC5: ExTRI2 (2 up, 0 down); PMID 36752150
- SOCS3: ExTRI2 (4 up, 1 down); PMID 33158915, 33739574, 34359927
- EGR2: ExTRI2 (2 up, 1 down); PMID 33739574, 20519547
- ENAM: ExTRI2; PMID 33028367
- S100A14: ExTRI2 (4 up, 0 down); PMID 28955911, 35917972
- GBA1: ExTRI2; PMID 38203497
- FOXJ1: ExTRI2, TFactS (3 up, 0 down); PMID 20011520, 20855650
- ELAVL3: ExTRI2; PMID 34214505
- METTL14: ExTRI2; PMID 37972448
- NR5A2: ExTRI2, NTNU Curated (2 up, 0 down); PMID 24705138
- OPRK1: ExTRI2; PMID 17478053
- MUC5AC: ExTRI2, NTNU Curated (7 up, 1 down); PMID 21036460, 18027866, 14719100, 25108707
- PROM1: ExTRI2, NTNU Curated (10 up, 0 down); PMID 21947321, 22937156, 23326489, 26569340, 34976166, 27530866, 32144236, 26683522 and 1 more
- FGF4 (fibroblast growth factor 4): ExTRI2, TRRUST, TFactS, GEREDB, NTNU Curated, Pavlidis2021 (23 up, 10 down); PMID 10801796, 7590241, 15349837, 11584012, 12488456, 19531481, 16077994, 12514105 and 22 more
- ITGA6: ExTRI2, TRRUST (2 up, 0 down); PMID 22311737, 24885403
- SYP: ExTRI2; PMID 31587305
- JAG1 (jagged canonical Notch ligand 1): ExTRI2, Pavlidis2021 (3 up, 0 down); PMID 21532573, 35562782
- IDO1: ExTRI2; PMID 36609146
- CYP2F1: ExTRI2; PMID 20855650
- ASCL1: ExTRI2 (2 up, 0 down); PMID 21549328, 37355053, 23284756, 20573694, 36627412
- PDGFRB: ExTRI2; PMID 25416826
- WNT1: ExTRI2; PMID 22615765
- GATA6 (GATA binding protein 6): ExTRI2, Pavlidis2021 (2 up, 0 down); PMID 24669837
- PROP1: ExTRI2; PMID 26640231
- PTPN11: ExTRI2; PMID 28852935
- ZSCAN10: TFactS, Pavlidis2021 (2 up, 0 down); PMID 20100814, 17344211
- BAX: ExTRI2; PMID 25437870
- MIR30E: ExTRI2 (4 up, 0 down); PMID 7750169, 33376627
- HIF1A: ExTRI2 (4 up, 1 down); PMID 30466459, 29059156, 31462898, 26370982, 34740372
- SRPK1: ExTRI2; PMID 30675221
- NOTCH1: ExTRI2, GEREDB (3 up, 1 down); PMID 19736324, 25184679, 16631155, 30559479, 22615765
- CD63: ExTRI2; PMID 29208635
- NANOG: ExTRI2, TFactS, NTNU Curated, Pavlidis2021, DoRothEA_A (30 up, 8 down); PMID 15860457, 19522013, 18537119, 23939864, 22745796, 17324942, 23301671, 18238855 and 35 more
- SKP2: ExTRI2; PMID 36293387
- AREG: ExTRI2 (2 up, 0 down); PMID 37516309
- PYCARD: ExTRI2; PMID 33270361
- PVT1: ExTRI2 (2 up, 0 down); PMID 28882595
- NEDD9: ExTRI2 (4 up, 0 down); PMID 31462898
- TP63: ExTRI2, Pavlidis2021 (4 up, 1 down); PMID 24669837, 30548157, 20372069, 38182591
- SPINK1: ExTRI2; PMID 31959826
- CCAT1: ExTRI2 (4 up, 1 down); PMID 33952719, 30190462
- BCL2L1: ExTRI2; PMID 23940081
- POU1F1: ExTRI2; PMID 22945632
- CDH2: ExTRI2 (3 up, 1 down); PMID 33124703, 19666824, 26040981, 24833089
- SLC6A4: ExTRI2; PMID 31082736
- ESRRB: ExTRI2; PMID 24053666, 32277787
- FOS: ExTRI2 (5 up, 1 down); PMID 33739574, 34842772, 34359927, 37034602, 37295945
- UCHL1 (ubiquitin C-terminal hydrolase L1): ExTRI2; PMID 25124662
- CTNNB1 (catenin beta 1): ExTRI2, NTNU Curated (7 up, 3 down); PMID 23545177, 33953166, 25127284, 35035654, 22168803, 29956740, 32703490, 27909726 and 3 more
- DANCR: ExTRI2; PMID 33058834
- POU5F1: ExTRI2, TFactS, NTNU Curated, Pavlidis2021 (29 up, 3 down); PMID 15557334, 18213644, 17324942, 15988017, 23301671, 24029916, 18238855, 28988933 and 27 more
- RIF1: ExTRI2; PMID 23553930, 21761559
- AKT1: ExTRI2 (8 up, 0 down); PMID 31922212, 33717266, 30675221, 23510069, 24116102, 24700142
- SOX2-OT: ExTRI2 (2 up, 0 down); PMID 29849506, 32286144
- WAC-AS1: ExTRI2; PMID 37957698
- CNP: ExTRI2; PMID 23463365
- MMP13: ExTRI2; PMID 30825266
- QSOX1 (quiescin sulfhydryl oxidase 1): ExTRI2 (3 up, 0 down); PMID 17515932, 23269686
- JAM2: ExTRI2; PMID 23169531
- NUCLEOLIN: ExTRI2; PMID 36293387
- MESP1: ExTRI2; PMID 26384464, 23417899
- CDKN1B: ExTRI2, NTNU Curated, Pavlidis2021 (8 up, 3 down); PMID 22855803, 22469032, 32998722, 23917223, 25185890
- CALCA: ExTRI2; PMID 36867267
- MMP3: ExTRI2, TRRUST (3 up, 0 down); PMID 22184093
- MOGAT2: ExTRI2 (3 up, 0 down); PMID 27229137, 24195575, 11358870, 9858536
- DMP1: ExTRI2 (2 up, 0 down); PMID 24874551, 29039570
- PDGFA: ExTRI2; PMID 31272074
- PGA5: TRRUST; PMID 17136346
- SOX21: ExTRI2, Pavlidis2021 (4 up, 0 down); PMID 25825708, 22902753, 20876214
- LHX1: ExTRI2; PMID 35008655
- NFATC1: ExTRI2 (2 up, 0 down); PMID 32199613
- ROBO1: ExTRI2; PMID 30726731, 31535634
- RUVBL2: ExTRI2; PMID 35613588
- MIR1343: ExTRI2; PMID 30567463
- BCL2: ExTRI2; PMID 24743512, 27694900
- FOXM1: ExTRI2; PMID 20855650
- WNT11: ExTRI2; PMID 32801334
- NOL3: ExTRI2; PMID 31356897
- POU2F1: ExTRI2; PMID 22718759, 21527551
- FSCN1 (fascin actin-bundling protein 1): ExTRI2 (4 up, 0 down); PMID 32322668
- HMGB3: ExTRI2 (2 up, 0 down); PMID 32407168
- PRMT8 (protein arginine methyltransferase 8): ExTRI2 (2 up, 0 down); PMID 27012206
- SNAI1: ExTRI2 (4 up, 2 down); PMID 30206982, 20621050, 23917223, 31316613, 24489842, 25321191
- LGR4: ExTRI2 (3 up, 1 down); PMID 36547788, 28955954
- HHAT: ExTRI2, NTNU Curated, DoRothEA_A (2 up, 0 down); PMID 24525231
- LMX1A: ExTRI2; PMID 10259904
- CDKN2A: ExTRI2; PMID 23451179
- HES5: ExTRI2, Pavlidis2021 (7 up, 0 down); PMID 21532573, 29352015, 16631155, 18927476
- LINC-ROR: ExTRI2 (2 up, 0 down); PMID 36451051, 27855392, 34669056
- LGR5: ExTRI2; PMID 26683522
- MIR302B: ExTRI2; PMID 26744520
- PQBP1: ExTRI2, NTNU Curated; PMID 23874697
- CDKN1C: ExTRI2; PMID 22874918
- CCNE1: Pavlidis2021 (2 up, 0 down); PMID 22469032

Repressed targets (127):
- ADORA2A (adenosine A2a receptor): ExTRI2; PMID 33574085
- AGRP (agouti related neuropeptide): ExTRI2 (0 up, 2 down); PMID 24053666
- AHR (aryl hydrocarbon receptor): ExTRI2, NTNU Curated (0 up, 2 down); PMID 24316986
- AICDA (activation induced cytidine deaminase): ExTRI2; PMID 28188246
- AKR1B10 (aldo-keto reductase family 1 member B10): ExTRI2; PMID 33593819
- ALDH2 (aldehyde dehydrogenase 2 family member): ExTRI2; PMID 30981761
- BANP (BTG3 associated nuclear protein): ExTRI2; PMID 33082288
- BCL2L11 (BCL2 like 11): ExTRI2 (1 up, 1 down); PMID 25686219, 32816907
- BEX1 (brain expressed X-linked 1): ExTRI2; PMID 21211035
- BEX2 (brain expressed X-linked 2): ExTRI2; PMID 21211035
- BGLAP (bone gamma-carboxyglutamate protein): ExTRI2; PMID 36547788
- BMF (Bcl2 modifying factor): ExTRI2; PMID 25686219
- BMP1 (bone morphogenetic protein 1): ExTRI2; PMID 23153495
- BMP4 (bone morphogenetic protein 4): ExTRI2, TRRUST, NTNU Curated, Pavlidis2021 (1 up, 9 down); PMID 24477565, 29352015, 25753650, 33172123
- CCN2 (cellular communication network factor 2): ExTRI2 (1 up, 1 down); PMID 25326099, 24574231
- CCNL2 (cyclin L2): ExTRI2; PMID 32998722
- CD274 (CD274 molecule): ExTRI2 (4 up, 5 down); PMID 28339084, 34182610, 33456560, 33158915, 33574085
- CD2AP (CD2 associated protein): ExTRI2; PMID 32316697
- CD46 (CD46 molecule): ExTRI2 (1 up, 1 down); PMID 26607952, 22194602
